Reaction: coproporphyrinogen I + NADP(+) = coproporphyrin I + NADPH
Not balanced or not checked.

The same reaction in each source database:
- BiGG: Coproporphyrin I + 5 H+ + Nicotinamide adenine dinucleotide phosphate - reduced = Coproporphyrinogen I + Nicotinamide adenine dinucleotide phosphate
- ModelSEED: NADP + CoproporphyrinogenI = NADPH + 5 H+ + Coproporphyrin I

Names: Coproporphyrinogen I oxidase; coproporphyrinogen I oxidase; R_CPP1O

Source identifiers: BiGG CPP1O, ModelSEED rxn35386
MetaNetX MNXR180928
